# (-)-beta-Pinene
KEGG compound C06307
Also called: (1S,5S)-6,6-Dimethyl-2-methylenebicyclo[3.1.1]heptane

[Properties]
Formula: C10H16
Exact mass: 136.1252
Mol weight: 136.23

[Reactions]
Geranyl diphosphate <=> (-)-beta-Pinene + Diphosphate (R05766, EC 4.2.3.120)

[Pathways]
Monoterpenoid biosynthesis (map00902)
Biosynthesis of secondary metabolites (map01110)

[Classification]
Lipids > PR  Prenol lipids > PR01 Isoprenoids > PR0102 C10 isoprenoids (monoterpenes) > PR010212 Bicyclic monoterpenoids
Phytochemical compounds > Terpenoids > Monoterpenoids (C10) > Cyclic monoterpenes
Secondary metabolites in pathway maps [br08011.html] > Biosynthetic pathways and modules of secondary metabolites

[Cross-references]
CAS: 18172-67-3
PubChem: 8543
ChEBI: 28359
LIPIDMAPS: LMPR0102120013
KNApSAcK: C00000806
J-GLOBAL: J108.666I
